Reaction: H(+) (MNXM1) + thebaine (MNXM2564) + acetate (MNXM26) = 7-O-acetylsalutaridinol (MNXM733592)
Mass and charge balanced.
Compounds:
- H(+) (MNXM1; mnx:PROTON), H, charge 1, SMILES [H+]
- thebaine (MNXM2564; chebi:59953), C19H22NO3, charge 1, SMILES COC1=CC=C2C[C@@H]3C4=CC=C(OC)[C@@H]5OC1=C2[C@]45CC[NH+]3C
- acetate (MNXM26; chebi:30089), C2H3O2, charge -1, SMILES CC(=O)[O-]
- 7-O-acetylsalutaridinol (MNXM733592; metacycM:7-O-ACETYLSALUTARIDINOL), C21H26NO5, charge 1, SMILES COC1=CC=C2C[C@@H]3C4=C[C@H](OC(C)=O)C(OC)=C[C@]4(CC[NH+]3C)C2=C1O

The same reaction in each source database:
- KEGG: 7-O-Acetylsalutaridinol <=> Thebaine + Acetate
- MetaCyc: 7-O-acetylsalutaridinol => H+ + thebaine + acetate
- Rhea: (7S)-O-acetylsalutaridinol = thebaine + acetate + H(+)
- ModelSEED: Salutaridinol acetate = Acetate + H+ + Thebaine

Names: salutaridinol 7-O-acetate acetate-lyase (thebaine forming); R04769; thebaine synthase
EC numbers: 4.2.99.24 (thebaine synthase); 4.2.99.d
Source identifiers: KEGG R04769, MetaCyc RXN-8144, Rhea 56908, ModelSEED rxn11618
MetaNetX MNXR148970
